Reaction: a secondary alcohol + O2 = H2O2 + Ketone
Mass and charge balanced.
Compounds:
- a secondary alcohol (MNXM728684; chebi:35681), CH2O*2, charge 0, SMILES [*]C([*])O
- O2 (MNXM735438; chebi:15379), O2, charge 0, SMILES O=O
- H2O2 (MNXM732620; chebi:16240), H2O2, charge 0, SMILES [H]OO[H]
- Ketone (MNXM736418; keggC:C01450), CO*2, charge 0, SMILES [*]C([*])=O

The same reaction in each source database:
- KEGG: Secondary alcohol + Oxygen <=> Ketone + Hydrogen peroxide

Names: secondary-alcohol:oxygen oxidoreductase; secondary-alcohol oxidase
EC numbers: 1.1.3.18 (secondary-alcohol oxidase)
Source identifiers: KEGG R02277
MetaNetX MNXR147599
